Teusink1998_Glycolysis_TurboDesign (BioModels BIOMD0000000253)

Organism: Saccharomyces cerevisiae
Publication: PMID 9612078
Annotated as: Reactome REACT_1383, KEGG sce00010, GO:0006096

This is the model described in the article:
The danger of metabolic pathways with turbo design
Teusink B, Walsh MC, van Dam K, Westerhoff HV Trends Biochem. Sci. 1998 May; Volume: 23 (Issue: 5 ): 162-9 9612078 ,
Abstract:
Many catabolic pathways begin with an ATP-requiring activation step, after which further metabolism yields a surplus of ATP. Such a 'turbo' principle is useful but also contains an inherent risk. This is illustrated by a detailed kinetic analysis of a paradoxical Saccharomyces cerevisiae mutant; the mutant fails to grow on glucose because of overactive initial enzymes of glycolysis, but is defective only in an enzyme (trehalose 6-phosphate synthase) that appears to have little relevance to glycolysis. The ubiquity of pathways that possess an initial activation step, suggests that there might be many more genes that, when deleted, cause rather paradoxical regulation phenotypes (i.e. growth defects caused by enhanced utilization of growth substrate).
The model represents the wild-type cell: 'guarded' glycolysis, which is the inhibition of the HK module by hexose monophosphate. The model reproduces figures 3c and 3d of the reference publication.
To reproduce unguarded glycolysis, set parameter wild_type to '0'.

Compartments: cell (size 1) GO:0005622

Species
- hexose monophosphate: symbol HMP; initial 0.1; CHEBI:16084; CHEBI:17665
- fructose 1,6-bisphosphate: symbol Fru16P2; initial 1; CHEBI:16905
- ATP: initial 4; CHEBI:15422
- glucose: symbol Glc; initial 10; fixed; CHEBI:17925
- trehalose 6-phosphate: symbol Tre6P; fixed; CHEBI:18283
- ADP: fixed; CHEBI:16761

Reactions
1. hexokinase (biochemical reaction): glucose + ATP => hexose monophosphate
   modifier: trehalose 6-phosphate (lowers the rate)
   rate = cell * VHK * Glc * ATP / (KGlc * KATP) / ((1 + Glc / KGlc + wild_type * Tre6P / KiTre6P) * (1 + ATP / KATP))
   with VHK = 68 mM per min, KATP = 0.15 mM, KGlc = 1 mM, KiTre6P = 4.422 mM, wild_type = 1
   Reactome REACT_1318, GO:0004396, KEGG R02848, EC 2.7.1.1
2. phosphofructokinase (biochemical reaction): hexose monophosphate + ATP => fructose 1,6-bisphosphate
   rate = cell * VPFK * gR * lambda1 * lambda2 * R / (R^2 + L * T^2)
   with VPFK = 30 mM per min
   Reactome REACT_1840, GO:0008662, EC 2.7.1.11, KEGG R00756
3. lower (biochemical reaction): fructose 1,6-bisphosphate + 4 ADP => 4 ATP
   rate = cell * Vlower * Fru16P2 * ADP / (KFru16P2 * KADP) / ((1 + Fru16P2 / KFru16P2) * (1 + ADP / KADP))
   with Vlower = 20 mM per min, KFru16P2 = 1 mM, KADP = 0.1 mM
   EC 4.1.2.13, EC 5.3.1.1, EC 4.2.1.11, EC 5.4.2.1, EC 2.7.2.3, EC 2.7.1.40, EC 1.2.1.12, KEGG R01070
4. ATPase (biochemical reaction): ATP => ADP
   rate = cell * VATPase * ATP / (KATP + ATP)
   with VATPase = 68 mM per min, KATP = 3 mM
   GO:0016887, EC 3.6.1.3

Rules and equations
- Tre6P = HMP^2
- ADP = 5 - ATP
- lambda1 = HMP / KRHMP
- lambda2 = ATP / KRATP
- lambda3 = ATP / KiATP
- R = 1 + lambda1 + lambda2 + gR * lambda1 * lambda2
- T = 1 + c1 * lambda1 + c2 * lambda2 + gT * c1 * lambda1 * c2 * lambda2
- L = L0 * ((1 + ci * lambda3) / (1 + lambda3))^2

Parameters
KRHMP = 1 mM; gR = 10; c1 = 0.0005; L0 = 1000; KRATP = 0.06 mM; gT = 1; c2 = 1; KiATP = 10 mM; ci = 10